A drug group

[Class]
- Hormonal agent
- DG01961  Prostaglandin derivative

The drug group described above: Prostacycline derivative
KEGG drug group DG01810
Also called: Prostaglandin I2 (PGI2) derivatives

[Members]
- Epoprostenol
- D00106  Epoprostenol (USAN/INN)
- D01337  Epoprostenol sodium (JAN/USAN)  <JP/US>
- Iloprost
- D02721  Iloprost (USAN/INN)  <US>
- D08065  Iloprost tromethamine
- Beraprost
- D02720  Beraprost (USAN)
- D01551  Beraprost sodium (JP19/USAN)  <JP>
- Treprostinil
- D06213  Treprostinil (JAN/USAN/INN)  <JP/US>
- D08628  Treprostinil monosodium salt  <US>
- D10430  Treprostinil diolamine (USAN)  <US>
- D12005  Treprostinil palmitil (USAN/INN)
- D12629  Treprostinil phosphate (USAN)
- D01188  Pimilprost (JAN/INN)
- D02048  Clinprost (JAN/INN)
- D03522  Ciprostene calcium (USAN)
